activation of csk by camp-dependent protein kinase inhibits signaling through the t cell receptor
Signed pathway graph from BioCarta. Organism: Homo sapiens.

- G-alpha-s/GTP is a complex of G-protein receptor/G-gamma/G-beta/G-alpha-S/GDP, Ligand
- G-alpha-s/GTP activates or gives rise to (+) ADCY1
- ADCY1 activates or gives rise to (+) cAMP
- G-protein receptor/G-gamma/G-beta/Ligand is a complex of G-protein receptor/G-gamma/G-beta/G-alpha-S/GDP, Ligand
- ATP activates or gives rise to (+) cAMP
- cAMP activates or gives rise to (+) PKA
- PKA activates or gives rise to (+) CSK
- CREBBP activates or gives rise to (+) CSK
- CSK activates or gives rise to (+) LCK
- PTPRC activates or gives rise to (+) CD3Z antigen zeta polypeptide/MHC class II alpha/CD4/LCK/CD3Z antigen zeta polypeptide/TCR-alpha/TCR-beta/CD3G antigen gamma polypeptide/CD3E antigen epsilon polypeptide/CD3E antigen epsilon polypeptide/CD3D antigen delta polypeptide/MHC IIb
- CD3Z antigen zeta polypeptide/MHC class II alpha/CD4/LCK/CD3Z antigen zeta polypeptide/TCR-alpha/TCR-beta/CD3G antigen gamma polypeptide/CD3E antigen epsilon polypeptide/CD3E antigen epsilon polypeptide/CD3D antigen delta polypeptide/MHC IIb is a complex of LCK, CD4, TCR-CD3, MHC class II
- CD3Z antigen zeta polypeptide/MHC class II alpha/CD4/LCK/CD3Z antigen zeta polypeptide/TCR-alpha/TCR-beta/CD3G antigen gamma polypeptide/CD3E antigen epsilon polypeptide/CD3E antigen epsilon polypeptide/CD3D antigen delta polypeptide/MHC IIb activates or gives rise to (+) CD3Z antigen zeta polypeptide/MHC class II alpha/CD4/LCK/CD3Z antigen zeta polypeptide/TCR-alpha/TCR-beta/CD3G antigen gamma polypeptide/CD3E antigen epsilon polypeptide/CD3E antigen epsilon polypeptide/CD3D antigen delta polypeptide/MHC IIb
- CD3Z antigen zeta polypeptide/MHC class II alpha/CD4/LCK/ZAP70/CD3Z antigen zeta polypeptide/TCR-alpha/TCR-beta/CD3G antigen gamma polypeptide/CD3E antigen epsilon polypeptide/CD3E antigen epsilon polypeptide/CD3D antigen delta polypeptide/MHC IIb is a complex of ZAP70, CD3Z antigen zeta polypeptide/MHC class II alpha/CD4/LCK/CD3Z antigen zeta polypeptide/TCR-alpha/TCR-beta/CD3G antigen gamma polypeptide/CD3E antigen epsilon polypeptide/CD3E antigen epsilon polypeptide/CD3D antigen delta polypeptide/MHC IIb
- CD3Z antigen zeta polypeptide/MHC class II alpha/CD4/LCK/ZAP70/CD3Z antigen zeta polypeptide/TCR-alpha/TCR-beta/CD3G antigen gamma polypeptide/CD3E antigen epsilon polypeptide/CD3E antigen epsilon polypeptide/CD3D antigen delta polypeptide/MHC IIb promotes (+) T cell activation (process)

Genes (10): ADCY1, CD3D, CD3E, CD3G, CD4, CREBBP, CSK, LCK, PTPRC, ZAP70